Summary of the effect of S
Egg-White Proteins Have a Minor Impact on the Bactericidal Action of Egg White Toward Salmonella Enteritidis at 45°C. Florence Baron, et al. Front Microbiol. 2020;11:584986. PMC7578404, F3

Summary of the effect of S. Enteritidis 45 min exposure to EWF (A,B) on selected metabolic pathways. Transporters are symbolized by gray ovals. Up-regulated, down-regulated, and non-regulated genes are represented in red, green or black, respectively. Genes with a ≥4-fold change in expression are in bold. The metabolites predicted to be increased are underlined. Up-regulated, down-regulated and non-regulated pathways are represented by thick, broken, or fine arrows, respectively. Genes with different expression levels between the incubation in EWMM (from ) and in EWF are boxed in pink. Metabolic pathway data were obtained from KEGG (www.genome.jp/kegg).
